picrotoxinin
Ixodes scapularis, Comparative Toxicogenomics Database, MeSH C022961

Effects on cell and tissue processes:
- picrotoxinin inhibits the reaction [[Excitatory Amino Acid Agonists results in increased positive regulation of anion channel activity] which results in increased extracellularly glutamate-gated chloride channel activity], in Oocytes (PMID 29957333)
- picrotoxinin inhibits the reaction [Excitatory Amino Acid Agonists results in increased positive regulation of anion channel activity], in Oocytes (PMID 29957333)
